2-Oxo-6-acetamidocaproate (cpd03291) in ModelSEED biochemistry

formula C8H12NO4, charge -1, mass 186.0; SMILES CC(=O)NCCCCC(=O)C(=O)[O-]; InChIKey NGCXIFFZXAZRAF-UHFFFAOYSA-M

Synonyms: 2-keto-6-acetamidocaproate; 2-keto-6-acetamidohexanoate; 6-(acetylamino)-2-oxohexanoate; 6-Acetamido-2-oxohexanoate; 6-acetamido-2-oxohexanoate

KEGG C05548; MetaCyc 2-KETO-6-ACETAMIDOCAPROATE; ChEBI 79192

Formed in:
- 2-Oxoglutarate + N6-Acetyl-L-lysine <=> L-Glutamate + 2-Oxo-6-acetamidocaproate (rxn02830, EC 2.6.1.-, 2.6.1.65)
- 2-Oxoglutarate + N6-acetyl-L-lysine <=> L-Glutamate + 2-Oxo-6-acetamidocaproate (rxn19024, EC 2.6.1.-)
Consumed in:
- H2O + NAD + 2-Oxo-6-acetamidocaproate => NADH + CO2 + H+ + 5-Acetamidopentanoate (rxn02893, EC 1.1.1.-, 1.2.4.-)
- H2O + 2-Oxo-6-acetamidocaproate <=> Acetate + 2-Oxo-6-aminocaproate (rxn02915, EC 3.5.1.17)